Reaction: ATP + Kanamycin <-> ADP + Kanamycin 3'-phosphate (SABIO-RK)
MetaNetX Reaction: MNXR144422
MetaCyc Reaction: KANAMYCIN-KINASE-RXN

Enterococcus faecalis: kanamycin kinase (EC 2.7.1.95), aphA (P0A3Y5). Source: Broad spectrum aminoglycoside phosphotransferase type III from Enterococcus: overexpression, purification, and substrate specificity (PMID 8204627).
  - Kanamycin + ATP => ADP + Kanamycin 3'-phosphate; rate law Michaelis-Menten; recombinant; pH 7.5, 37 °C; kcat 1.63 ± 0.15 s^-1, concentration(unknown compound) 0.035 mg/ml, Km(Kanamycin) 1.8e-05 ± 5.3e-06 M
  - ATP + Kanamycin => ADP + Kanamycin 3'-phosphate; rate law Michaelis-Menten; recombinant; pH 7.5, 37 °C; kcat 1.6 ± 0.11 s^-1, concentration(unknown compound) 0.035 mg/ml, Km(Kanamycin) 1.63e-05 ± 3.8e-06 M
unknown prokaryotic organism: kanamycin kinase (EC 2.7.1.95). Source: Fluorinated aminoglycosides and their mechanistic implication for aminoglycoside 3`-phosphotransferases from Gram-negative bacteria (PMID 14992574).
  - Kanamycin + ATP => Kanamycin 3'-phosphate + ADP; recombinant; pH 7, 22 °C; concentration(Kanamycin) 1e-05 M, concentration(ATP) 5e-06 to 0.00016 M, Km(ATP) 3.342e-05 ± 2.33e-06 M, concentration(unknown compound) 2e-08 M, kcat 1.71 ± 0.13 s^-1
  - Kanamycin + ATP => Kanamycin 3'-phosphate + ADP; recombinant; pH 7, 22 °C; concentration(ATP) 5e-06 to 0.00016 M, concentration(unknown compound) 2e-08 M, Km(ATP) 4.888e-05 ± 1.045e-05 M, kcat 4.15 ± 0.45 s^-1, concentration(Kanamycin) 1e-05 M